Organism: Homo sapiens

Receptors in cell-cell communication lists:
CLDN1 (Claudin-1): listed by Cellinker (via LIANA), NicheNet v2

Ligand: PATJ
Protein name: InaD-like protein